IGF1R: innate immunity interactions
Curated in InnateDB. Organism: Homo sapiens.

- Complex of 3 interactors (physical association). anti bait coimmunoprecipitation, epithelial cell, prostate cancer cell line, PMID 25211187
- Complex of 3 interactors (physical interaction). coimmunoprecipitation, kidney, PMID 16382134
- ERG interacts with IGF1R (physical association; IGF1R dna). chromatin immunoprecipitation assay, epithelial cell, prostate cancer cell line, PMID 25906745
- GHR interacts with IGF1R (physical association). anti bait coimmunoprecipitation, epithelial cell, prostate cancer cell line, PMID 25211187
- IGF1R interacts with CAMP (physical association). anti bait coimmunoprecipitation, epithelial cell, breast adenocarcinoma cell line, PMID 21685939; affinity chromatography technology, PMID 21685939
- IGF1R interacts with ESR1 (physical association). coimmunoprecipitation, epithelial cell, breast adenocarcinoma cell line, PMID 14764897; affinity chromatography technology, PMID 16113100; affinity chromatography technology, PMID 14764897; affinity chromatography technology, PMID 24051437
- IGF1R physically interacts with GNB2L1 (physical interaction). anti tag coimmunoprecipitation, kidney, PMID 16382134; gst pull down, PMID 16382134; coimmunoprecipitation, PMID 11884618
- SHC1 interacts with IGF1R (physical association). two hybrid, PMID 15629149; two hybrid, PMID 7559507; coimmunoprecipitation, epithelial cell, breast adenocarcinoma cell line, PMID 14764897; affinity chromatography technology, PMID 16113100; affinity chromatography technology, PMID 14764897; affinity chromatography technology, PMID 24051437